EC 1.5.1.B7: pseudopaline synthase (BRENDA)
Class: Oxidoreductases > Acting on the CH-NH group of donors > With NAD+ or NADP+ as acceptor
Synonyms: cntM, ODH, PA4835, PaODH, pseudopaline synthase

Protein in Pseudomonas aeruginosa: cntM (Q9HUX5) [McFarlane 2018, McFarlane 2017, McFarlane 2019]
Natural substrates and products in Pseudomonas aeruginosa: (2S)-2-amino-4-([(1S)-1-carboxy-2-(1H-imidazol-4-yl)ethyl]amino)butanoate + 2-oxoglutarate + NADPH + H+ -> pseudopaline + NADP+ + H2O [McFarlane 2018]; (2S)-2-amino-4-([(1S)-1-carboxy-2-(1H-imidazol-4-yl)ethyl]amino)butanoate + oxaloacetate + NADPH + H+ -> pseudopaline + NADP+ + H2O (i.e. N-[(3S)-3-amino-3-carboxypropyl]-L-histidine) [McFarlane 2017]; (2S)-2-amino-4-([(1S)-1-carboxy-2-(1H-imidazol-4-yl)ethyl]amino)butanoate + oxaloacetate + NADPH + H+ <=> pseudopaline + NADP+ + H2O (i.e. N-[(3S)-3-amino-3-carboxypropyl]-L-histidine) [McFarlane 2019]
Substrates and products in Pseudomonas aeruginosa: (2S)-2-amino-4-([(1S)-1-carboxy-2-(1H-imidazol-4-yl)ethyl]amino)butanoate + oxaloacetate + NADH + H+ -> pseudopaline + NAD+ + H2O (i.e. N-[(3S)-3-amino-3-carboxypropyl]-L-histidine) [McFarlane 2018]; (2S)-2-amino-4-([(1S)-1-carboxy-2-(1H-imidazol-4-yl)ethyl]amino)butanoate + oxaloacetate + NADPH + H+ -> pseudopaline + NADP+ + H2O (i.e. N-[(3S)-3-amino-3-carboxypropyl]-L-histidine) [McFarlane 2018]; L-histidine nicotianamine is preferred over D-histidine nicotianamine, poor activity with D-histidine nicotianamine [McFarlane 2018]; Pseudomonas aeruginosa ODH shows no catalytic activity in the presence of pyruvate or oxaloacetate (within error of zero), but full activity with 2-oxoglutarate. Coupled assay with enzyme nicotianamine synthase from Pseudomonas aeruginosa (PaNAS) and L-histidine. Substrate specificities, metabolite analysis by NMR, overview [McFarlane 2017]; full knowledge of opine metallophore stereochemistry is important as it is likely to influence receptor recognition as well as the coordination geometry for metal complexes. This is especially important for pseudopaline, because it incorporates an extra carboxylate ligand fromx022-oxoglutarate. As both PaODH and SaODH belong to the (R)-opine producing structural class, it is oproposed that they produce (R)-opine metallophores. The opine dehydrogenase reaction is reversible only for the opine metallophore product with (R)-stereochemistry at carbon C2 of the alpha-keto acid (prochiral prior to catalysis). Kinetic analysis using stopped-flow spectrometry with (R)- or (S)-staphylopine and kinetic and structural analysis with (R)- and (S)-pseudopaline confirms catalysis in the reverse direction for only (R)-staphylopine and (R)-pseudopaline, verifying the stereochemistry of these two opine metallophores. No NADP+ reduction with (S)-pseudopaline. Structural analysis at 1.57-1.85 A resolution captures the hydrolysis of (R)-pseudopaline and allows identification of a binding pocket for the L-histidine moiety of pseudopaline formed through a repositioning of Phe340 and Tyr289 during the catalytic cycle. Transient-state kinetic analysis reveals an ordered release of NADP+ followed by staphylopine, with staphylopine release being the rate-limiting step in catalysis. PaODH binds (S)-pseudopaline in a noncatalytic complex, (S)-pseudopaline binds above the nicotinamide ring of NADP+, structure analysis of enzyme-bound substrates, and reaction mechanism, detailed overview. PaODH crystals catalyze the hydrolysis of (R)-pseudopaline [McFarlane 2019]
Cofactors in Pseudomonas aeruginosa: significant catalysis is also observed for PaODH with NADH, the kcat of PaODH is 2.2fold higher than the kcat for NADPH. PaODH is nonspecific for the NAD(P)H substrate [McFarlane 2018]; NADH [McFarlane 2018]; NADP+ (binding structure, overview) [McFarlane 2018]; NADPH [McFarlane 2018, McFarlane 2017, McFarlane 2019]; lower affinity of PaODH for NADH, preferably PaODH binds NADPH [McFarlane 2017]; NADP+ [McFarlane 2019]
KM in Pseudomonas aeruginosa: steady-state kinetic analysis, overview [McFarlane 2018]; 14 mM for 2-oxoglutarate (recombinant enzyme, with NADPH and L-histidine nicotianamine, pH 8.0, 22°C) [McFarlane 2018]; 61 mM for 2-oxoglutarate (recombinant enzyme, with NADH and L-histidine nicotianamine, pH 8.0, 22°C) [McFarlane 2018]; Michaelis-Menten steady-state kinetics [McFarlane 2017]; Michaelis-Menten steady-state kinetics. The reverse reaction initiated with (R)-pseudopaline shows steady-state turnover with a kcat value about 60% slower than the previously published forward rates [McFarlane 2019]
kcat in Pseudomonas aeruginosa: 0.33 s-1 for NADPH (recombinant enzyme, with 2-oxoglutarate and L-histidine nicotianamine, pH 8.0, 22°C) [McFarlane 2018]; 0.42 s-1 for 2-oxoglutarate (recombinant enzyme, with NADPH and L-histidine nicotianamine, pH 8.0, 22°C) [McFarlane 2018]; 0.71 s-1 for NADH (recombinant enzyme, with 2-oxoglutarate and L-histidine nicotianamine, pH 8.0, 22°C) [McFarlane 2018]; 0.92 s-1 for 2-oxoglutarate (recombinant enzyme, with NADH and L-histidine nicotianamine, pH 8.0, 22°C) [McFarlane 2018]
kcat/KM in Pseudomonas aeruginosa: 0.015 mM-1 s-1 for 2-oxoglutarate (recombinant enzyme, with NADH and L-histidine nicotianamine, pH 8.0, 22°C) [McFarlane 2018]; 0.03 mM-1 s-1 for 2-oxoglutarate (recombinant enzyme, with NADPH and L-histidine nicotianamine, pH 8.0, 22°C) [McFarlane 2018]
Function in Pseudomonas aeruginosa: metabolism (opine dehydrogenases (ODHs) from the bacterial pathogens, e.g. Staphylococcus aureus, Pseudomonas aeruginosa, and Yersinia pestis, perform the final enzymatic step in the biosynthesis of the class of opine metallophores, which includes staphylopine, pseudopaline, and yersinopine, respectively. Comparison of structure-function relationships, overview) [McFarlane 2018]; structure-function analysis, stereochemic reaction, overview. Active site structure involving Asp153 and substrate binding analysis. The histidine is positioned to act as a general acid/general base deprotonating the nucleophile and then donating the proton back to the 2-carbon hydroxyl leading to water release and Schiff base formation. HisNA is oriented with the imidazole moiety deep in the active site to confer stereoselectivity. This places the primary amine of the aminobutyrate proximal to the plane between the hydride and His242, positioning the substrate for nucleophilic attack. The nicotinamide ring hydride is 8.5 A distant from the histidine proton, too far for catalysis, further supporting the necessity of domain closure [McFarlane 2018]; physiological function (opine dehydrogenases (ODHs) from the bacterial pathogens, e.g. Staphylococcus aureus, Pseudomonas aeruginosa, and Yersinia pestis, perform the final enzymatic step in the biosynthesis of the class of opine metallophores, which includes staphylopine, pseudopaline, and yersinopine, respectively. Important role for this pathway in metal acquisition and virulence in humans, including in lung and burn-wound infections (Pseudomonas aeruginosa) and in blood and heart infections (Staphylococcus aureus)) [McFarlane 2018]; metabolism (the NADPH is oxidized to NADP+ by the PaODH in the presence of Pseudomonas aeruginosa nicotianamine synthase (PaNAS), S-adenosyl-L-methionine (SAM) and the correct amino acid and 2-oxo acid substrates. Pyruvate, oxaloacetate, and 2-oxoglutarate are screened with SAM, but no oxidation is observed, suggesting that SAM alone is not sufficient as a substrate for PaNAS. Screening of 42 L- and D-amino acid substrates in combination with pyruvate, oxaloacetate, or 2-oxoglutarate reveals that several amino acids, L-threonine, L-asparagine, and L-hydroxyproline (L-Hyp), show limited turnover, while the combination of L-histidine and 2-oxoglutarate results in significant oxidation of NADPH by PaODH. PaNAS is specific for L-histidine) [McFarlane 2017]; physiological function (opine dehydrogenases (ODHs) typically form a secondary amine by condensation of an amino acid with an alpha-keto acid. Pseudomonas aeruginosa encodes the enzymes nicotianamine synthase (NAS) and opine dehydrogenase (ODH), biosynthesizing the nicotianamine-like opine metallophore pseudopaline) [McFarlane 2017]
Function in Pseudomonas aeruginosa: physiological function (PaODH catalyzes a reversible reaction that specifically produces the (R)-opine metallophore diastereomer, kinetic mechanism, overview) [McFarlane 2019]
pH optimum in Pseudomonas aeruginosa: 8 (assay at) [McFarlane 2018, McFarlane 2017, McFarlane 2019]
Temperature optimum in Pseudomonas aeruginosa: 22 °C (assay at) [McFarlane 2018, McFarlane 2017]; 24 °C (assay at) [McFarlane 2019]
Crystal structure in Pseudomonas aeruginosa: purified recombinant wild-type PaODH complexed with NADP+, X-ray diffraction structure determination and analysis, single wavelength anomalous dispersion, at 1.95 A resolution, molecular replacement and modelling [McFarlane 2018]; purified recombinant enzyme in apoform or in complex with substrates, products, and/or NADP+, hanging drop vapor diffusion method, mixing of 0.0015 ml of a 1.2 mg/ml protein solution with 0.0015 ml of well solution containing 100 mM Bis-Tris, pH 5.45, 200 mM ammonium acetate, and 24% PEG 3350, with NADP+, or 270-290 mM ammonium formate and 28% PEG 3350, with pseudopaline, 4°C, X-ray diffraction structure determination and analysis at 1.57-2.18 A resolution, molecular replacement and modelling [McFarlane 2019]
Cloning in Pseudomonas aeruginosa: gene cntM, recombinant expression of His-tagged enzyme in Escherichia coli strain BL21(DE3) [McFarlane 2017]
Purification in Pseudomonas aeruginosa: recombinant His-tagged enzyme PaODH from Escherichia coli strain BL21(DE3) by nickel affinity chromatography, gel filtration, and ultrafiltration, to over 95% purity [McFarlane 2017]
Names used in Pseudomonas aeruginosa: cntM [McFarlane 2018, McFarlane 2017, McFarlane 2019]; ODH [McFarlane 2018, McFarlane 2017, McFarlane 2019]; PA4835 [McFarlane 2018, McFarlane 2017, McFarlane 2019]; PaODH [McFarlane 2018, McFarlane 2017, McFarlane 2019]; pseudopaline synthase [McFarlane 2018]; pseudopaline synthase (UniProt) [McFarlane 2017, McFarlane 2019]

Protein in Pseudomonas aeruginosa 1C / Pseudomonas aeruginosa ATCC 15692 / Pseudomonas aeruginosa CIP 104116 / Pseudomonas aeruginosa DSM 22644 / Pseudomonas aeruginosa JCM 14847 / Pseudomonas aeruginosa LMG 12228 / Pseudomonas aeruginosa PRS 101: cntM (Q9HUX5) [McFarlane 2018, McFarlane 2017, McFarlane 2019]
Natural substrates and products in Pseudomonas aeruginosa 1C / Pseudomonas aeruginosa ATCC 15692 / Pseudomonas aeruginosa CIP 104116 / Pseudomonas aeruginosa DSM 22644 / Pseudomonas aeruginosa JCM 14847 / Pseudomonas aeruginosa LMG 12228 / Pseudomonas aeruginosa PRS 101: (2S)-2-amino-4-([(1S)-1-carboxy-2-(1H-imidazol-4-yl)ethyl]amino)butanoate + 2-oxoglutarate + NADPH + H+ -> pseudopaline + NADP+ + H2O [McFarlane 2018]; (2S)-2-amino-4-([(1S)-1-carboxy-2-(1H-imidazol-4-yl)ethyl]amino)butanoate + oxaloacetate + NADPH + H+ -> pseudopaline + NADP+ + H2O (i.e. N-[(3S)-3-amino-3-carboxypropyl]-L-histidine) [McFarlane 2017]; (2S)-2-amino-4-([(1S)-1-carboxy-2-(1H-imidazol-4-yl)ethyl]amino)butanoate + oxaloacetate + NADPH + H+ <=> pseudopaline + NADP+ + H2O (i.e. N-[(3S)-3-amino-3-carboxypropyl]-L-histidine) [McFarlane 2019]
Substrates and products in Pseudomonas aeruginosa 1C / Pseudomonas aeruginosa ATCC 15692 / Pseudomonas aeruginosa CIP 104116 / Pseudomonas aeruginosa DSM 22644 / Pseudomonas aeruginosa JCM 14847 / Pseudomonas aeruginosa LMG 12228 / Pseudomonas aeruginosa PRS 101: (2S)-2-amino-4-([(1S)-1-carboxy-2-(1H-imidazol-4-yl)ethyl]amino)butanoate + oxaloacetate + NADH + H+ -> pseudopaline + NAD+ + H2O (i.e. N-[(3S)-3-amino-3-carboxypropyl]-L-histidine) [McFarlane 2018]; (2S)-2-amino-4-([(1S)-1-carboxy-2-(1H-imidazol-4-yl)ethyl]amino)butanoate + oxaloacetate + NADPH + H+ -> pseudopaline + NADP+ + H2O (i.e. N-[(3S)-3-amino-3-carboxypropyl]-L-histidine) [McFarlane 2018]; L-histidine nicotianamine is preferred over D-histidine nicotianamine, poor activity with D-histidine nicotianamine [McFarlane 2018]; Pseudomonas aeruginosa ODH shows no catalytic activity in the presence of pyruvate or oxaloacetate (within error of zero), but full activity with 2-oxoglutarate. Coupled assay with enzyme nicotianamine synthase from Pseudomonas aeruginosa (PaNAS) and L-histidine. Substrate specificities, metabolite analysis by NMR, overview [McFarlane 2017]; full knowledge of opine metallophore stereochemistry is important as it is likely to influence receptor recognition as well as the coordination geometry for metal complexes. This is especially important for pseudopaline, because it incorporates an extra carboxylate ligand fromx022-oxoglutarate. As both PaODH and SaODH belong to the (R)-opine producing structural class, it is oproposed that they produce (R)-opine metallophores. The opine dehydrogenase reaction is reversible only for the opine metallophore product with (R)-stereochemistry at carbon C2 of the alpha-keto acid (prochiral prior to catalysis). Kinetic analysis using stopped-flow spectrometry with (R)- or (S)-staphylopine and kinetic and structural analysis with (R)- and (S)-pseudopaline confirms catalysis in the reverse direction for only (R)-staphylopine and (R)-pseudopaline, verifying the stereochemistry of these two opine metallophores. No NADP+ reduction with (S)-pseudopaline. Structural analysis at 1.57-1.85 A resolution captures the hydrolysis of (R)-pseudopaline and allows identification of a binding pocket for the L-histidine moiety of pseudopaline formed through a repositioning of Phe340 and Tyr289 during the catalytic cycle. Transient-state kinetic analysis reveals an ordered release of NADP+ followed by staphylopine, with staphylopine release being the rate-limiting step in catalysis. PaODH binds (S)-pseudopaline in a noncatalytic complex, (S)-pseudopaline binds above the nicotinamide ring of NADP+, structure analysis of enzyme-bound substrates, and reaction mechanism, detailed overview. PaODH crystals catalyze the hydrolysis of (R)-pseudopaline [McFarlane 2019]

References:
[McFarlane 2018] McFarlane, J.S.; Davis, C.L.; Lamb, A.L. Staphylopine, pseudopaline, and yersinopine dehydrogenases A structural and kinetic analysis of a new functional class of opine dehydrogenase (2018), J. Biol. Chem., 293, 8009-8019 .
[McFarlane 2017] McFarlane, J.S.; Lamb, A.L. Biosynthesis of an opine metallophore by Pseudomonas aeruginosa (2017), Biochemistry, 56, 5967-5971 .
[McFarlane 2019] McFarlane, J.S.; Zhang, J.; Wang, S.; Lei, X.; Moran, G.R.; Lamb, A.L. Staphylopine and pseudopaline dehydrogenase from bacterial pathogens catalyze reversible reactions and produce stereospecific metallophores (2019), J. Biol. Chem., 294, 17988-18001 .